Text mining of the figure suggests these Homo sapiens genes: CCS

Caption: Mechanism of small RNA (sRNA) regulation in plant responses to heat stress. Heat stress signaling can be perceived by putative sensors on the cell membrane, which induce the expression of heat stress responsive genes. HSFA1s function as master regulators to active the downstream heat stress responsive transcription factors and genes. Heat-induced miR398 downregulates CSDs and CCS. Accumulation of reactive oxygen species (ROS) in the cells acts as signals to alter the expression of heat shock transcription factors (HSFs), and miR319 functions in this pathway via unknown targets. HSFA1s directly activate the expression of HTT genes, targets of TAS1, which upregulate HSF and heat shock protein (HSP) genes. The miR156-SPL module promotes sustained expression of heat stress-inducible genes in response to recurring heat stress and prolong the heat stress memory. In addition, the retrotransposition ONSEN is activated by HSFAs, although, siRNAs regulate its activity, which can be inherited to its progeny. miR159-GAMYB modules function in gibberellin (GA) signaling. miR160, miR167, miR390, and miR393 target AUXIN RESPONSIVE FACTOR (ARF) or TAARs that act in the auxin response pathway and show morphological adaptations under heat stress. Arrowed lines represent promotional effects and flat lines represent repressive effects. Dashed lines indicate hypotheses that need to be confirmed.
Paper: Small RNAs: The Essential Regulators in Plant Thermotolerance. Zhi-Fang Zuo, et al. Front Plant Sci. 2021;12:726762. PMC8484535, F3
Pathway figure: Small RNAs: The Essential Regulators in Plant Thermotolerance
